Regulator: NFATC1 (nuclear factor of activated T cells 1)
Organism: Homo sapiens
Source: CollecTRI2
Regulator class: DNA-binding transcription factor
Content: signed links from curated resources and from text mining of abstracts (ExTRI2); counts in brackets are statements of an increase or a decrease

Activated targets (179):
- COL1A1: ExTRI2, GEREDB (5 up, 0 down); PMID 17430895, 16041384, 35369318
- MMP2 (matrix metallopeptidase 2): ExTRI2; PMID 30378503, 25638160
- CYBA: ExTRI2; PMID 37002575
- CCNE1: ExTRI2 (2 up, 0 down); PMID 29609502
- EBF1: ExTRI2; PMID 29907883
- LMCD1: ExTRI2 (2 up, 0 down); PMID 32160773, 32840323
- MDM2: ExTRI2 (2 up, 0 down); PMID 32397368, 29096894, 27533941
- SRC: ExTRI2, GEREDB (3 up, 0 down); PMID 19576893, 33573387, 22634059, 28124374, 23112101, 26048715, 25981584, 30101837
- IL6: ExTRI2, SIGNOR (6 up, 0 down); PMID 17079331, 11040041, 29258522, 26600673, 19460777
- AQP2: ExTRI2 (5 up, 0 down); PMID 28736155, 17166937, 22470386, 17215329, 36328098
- GSDMC: ExTRI2 (3 up, 0 down); PMID 30226565
- UTRN: ExTRI2 (2 up, 0 down); PMID 24087791, 15456738
- FOS: ExTRI2; PMID 34630071
- LTBP3: ExTRI2, GEREDB (2 up, 0 down); PMID 19576893
- CBLB: ExTRI2; PMID 28970470
- E2F2: ExTRI2 (2 up, 0 down); PMID 29609502
- EGR2: ExTRI2; PMID 28970470, 35577909
- CCR9: ExTRI2; PMID 21148038
- ICOS: ExTRI2; PMID 26851216
- MAPK9: GEREDB; PMID 19661463
- MITF: ExTRI2; PMID 25152440
- ALDH1A3 (aldehyde dehydrogenase 1 family member A3): ExTRI2; PMID 34572796
- STAT3: ExTRI2; PMID 23624921
- PDPN: ExTRI2, GEREDB (2 up, 0 down); PMID 19233265
- RETN: ExTRI2 (3 up, 0 down); PMID 30353146
- BMI1: ExTRI2; PMID 30803933
- RNF128: ExTRI2; PMID 28970470
- CCND1: ExTRI2, NTNU Curated (7 up, 0 down); PMID 22566696, 34336566, 19933579, 22893700, 27639060, 28921505
- IL1R1: ExTRI2; PMID 19587010
- RUNX3: ExTRI2; PMID 29316655
- LIF: CytReg; PMID 20438729
- STIM2: ExTRI2; PMID 28664131
- VIM: ExTRI2; PMID 29036980
- CD5: ExTRI2; PMID 14595020
- IL33: ExTRI2 (5 up, 0 down); PMID 31043075, 32160773
- MYF5: ExTRI2; PMID 11148132
- F2R: ExTRI2, GEREDB; PMID 19460777
- GZMB: ExTRI2; PMID 28894104
- IL17A: ExTRI2, CytReg (7 up, 1 down); PMID 15459204, 22989874, 22627363, 19818650
- ADAM12: ExTRI2; PMID 30615802
- CXCL8: ExTRI2; PMID 26820075
- PTGS2: ExTRI2, TFactS, SIGNOR, GEREDB, NTNU Curated (16 up, 0 down); PMID 21871017, 19748606, 11423565, 16909108, 21515435, 24657343, 19840939, 22722879 and 9 more
- TNFSF13B: TFactS, CytReg (2 up, 0 down); PMID 20100814, 16497967
- SLC9B2: ExTRI2; PMID 22985540
- BMP7: ExTRI2, GEREDB (4 up, 0 down); PMID 20375015
- IRF4: ExTRI2; PMID 34367143, 26936133
- MAPK3: GEREDB; PMID 19661463
- ITPR2: ExTRI2, NTNU Curated (2 up, 0 down); PMID 24415751
- FOXP3: ExTRI2, IntAct, NTNU Curated; PMID 25126782, 18157133, 30364052
- CXCR5: ExTRI2 (6 up, 0 down); PMID 24590764, 36754569, 35069572, 14993281
- CADM1: ExTRI2 (2 up, 0 down); PMID 28414795
- IL9: ExTRI2; PMID 26936133
- MMP13: ExTRI2 (2 up, 0 down); PMID 32467610
- PDCD1: ExTRI2 (2 up, 0 down); PMID 24711622, 18802087, 34326168, 35918330, 26851216
- ANGPTL2: ExTRI2 (2 up, 0 down); PMID 22345152, 34801597
- IFNG: ExTRI2, TRRUST, CytReg, GEREDB, NTNU Curated, DoRothEA_A (8 up, 1 down); PMID 12836278, 9374532, 12842891, 11994444, 23593329, 31447864, 22385242, 21464221 and 4 more
- ZEB1: ExTRI2; PMID 23811942
- IL5: ExTRI2, TFactS, CytReg, NTNU Curated, DoRothEA_A (9 up, 0 down); PMID 17270283, 12452838, 11544451, 10518827, 21398617, 17687519, 16922677, 18772129
- ITPR1: ExTRI2; PMID 10537109
- CTSK: ExTRI2, GEREDB (44 up, 0 down); PMID 19563866, 16680826, 19576893, 34401407, 30387921, 35961265, 20466061, 21384111 and 38 more
- BGLAP (bone gamma-carboxyglutamate protein): ExTRI2, GEREDB (2 up, 5 down); PMID 19463978, 16041384, 32329053, 22711011
- NOS2: ExTRI2; PMID 16828070, 21464294
- MYH11: ExTRI2 (2 up, 0 down); PMID 11889139, 29036980
- MYOC: ExTRI2; PMID 25450062, 36766846
- F2RL2: ExTRI2 (3 up, 0 down); PMID 21596928, 37340944
- SIGLEC15: ExTRI2; PMID 22451653
- NDEL1: ExTRI2; PMID 30940662
- TGFB1: ExTRI2; PMID 15716327
- CCL5: ExTRI2; PMID 15722361
- MYH1: ExTRI2; PMID 26589960
- OSCAR (osteoclast associated Ig-like receptor): ExTRI2, TFactS (12 up, 0 down); PMID 20100814, 16109714, 21413932, 35961265, 20466061, 22009730, 29620250, 21384111 and 6 more
- ITGB3: ExTRI2, TFactS (3 up, 0 down); PMID 20100814, 34423505, 34630071, 29518052
- PRKD3: ExTRI2; PMID 21971046
- TNF: ExTRI2, CytReg (11 up, 0 down); PMID 10688670, 12560487, 24348789, 18097033, 17082579, 11911478, 36635158, 17885208
- ATP6V0D2: ExTRI2 (7 up, 1 down); PMID 17885208, 25352342, 26271279, 37730858, 35920249, 34630071, 35056817
- CDKN1B (cyclin dependent kinase inhibitor 1B): ExTRI2; PMID 21148296
- SSR4: ExTRI2 (2 up, 0 down); PMID 35961265, 31933803, 33230972
- VEGFA: ExTRI2, NTNU Curated (3 up, 0 down); PMID 20432243, 35386349
- IL1RN: CytReg; PMID 16553947
- LCK: ExTRI2; PMID 30582586, 28970470, 32983140
- NLRP3: ExTRI2 (3 up, 0 down); PMID 37311356, 30456333
- MYOG: ExTRI2, GEREDB; PMID 15930130
- ALPL: ExTRI2; PMID 32329053
- RHOC: ExTRI2; PMID 22985540
- FGF2: ExTRI2; PMID 26820075
- PLAUR: ExTRI2, SIGNOR (5 up, 0 down); PMID 23015147, 34858489, 31127093
- HRAS: ExTRI2; PMID 34350189, 26310443
- ACTA2: ExTRI2; PMID 29036980
- IL31: ExTRI2 (2 up, 0 down); PMID 22045870
- MMP14: ExTRI2, GOA; PMID 14979875, 19148693
- AHR: ExTRI2; PMID 27353300
- EGR3: ExTRI2, TRRUST, DoRothEA_A (2 up, 0 down); PMID 9819402, 19965691
- CCNB1 (cyclin B1): ExTRI2; PMID 32346881
- LAT (linker for activation of T cells): ExTRI2; PMID 22382685
- CKM: ExTRI2; PMID 15930130
- STAP1: ExTRI2; PMID 33845308
- IL10: ExTRI2, CytReg (10 up, 4 down); PMID 21398617, 18962896, 27222343, 30209121, 27480447, 35122827, 16393972
- SERPIND1: ExTRI2; PMID 22985540
- CYP2E1: ExTRI2, TRRUST, GEREDB (4 up, 0 down); PMID 20723539
- MAPK1: ExTRI2, GEREDB (2 up, 0 down); PMID 19661463, 33255852
- CAMK2G: ExTRI2; PMID 18650497
- CSF2: ExTRI2, CytReg (2 up, 0 down); PMID 16498406, 11509589, 22385242
- FLT4: ExTRI2, GEREDB (2 up, 0 down); PMID 19233265
- OCSTAMP: ExTRI2 (3 up, 0 down); PMID 23624721, 24821724, 29737562, 25795135
- HNF1B: ExTRI2; PMID 26555949
- NR4A1: ExTRI2; PMID 26173181
- P2RX7: ExTRI2; PMID 23624721, 32583512
- RAB7A: ExTRI2; PMID 37300531
- SOX2: ExTRI2 (3 up, 0 down); PMID 29214501, 27449921, 32346881
- HLA-C: ExTRI2; PMID 12606309
- IL13: ExTRI2, CytReg (6 up, 2 down); PMID 21398617, 21989417, 15229217, 19607912, 17082579, 31882422
- ACHE: ExTRI2 (2 up, 0 down); PMID 15312161
- TBX21: ExTRI2; PMID 28894104
- DDIAS: ExTRI2 (4 up, 0 down); PMID 26740967, 26493727, 27412911, 28079882
- CCNA2: ExTRI2, GEREDB (2 up, 0 down); PMID 18667424
- ACP5: ExTRI2 (13 up, 0 down); PMID 34401407, 33795653, 29620250, 19801646, 18063694, 23169443, 23680047, 29637867 and 4 more
- CACNB3: ExTRI2 (2 up, 0 down); PMID 18288635
- HEPHL1: ExTRI2; PMID 30052684
- CA2: ExTRI2; PMID 31933803, 32372426
- MIR182: ExTRI2; PMID 31908034
- FASLG: ExTRI2, GEREDB (7 up, 0 down); PMID 18547442, 14749367, 17712479, 11994444, 30085405, 19244760
- ITGA5: ExTRI2; PMID 34858489
- JAG1: ExTRI2; PMID 30231940
- CDC6: ExTRI2 (3 up, 0 down); PMID 35236105, 32160773
- DYRK1A: ExTRI2; PMID 19801542
- SOX11: ExTRI2; PMID 32346881
- CLCN7: ExTRI2; PMID 19576893
- IL6R: ExTRI2; PMID 29258522
- ADCY3: ExTRI2; PMID 22985540
- MMP9: ExTRI2 (10 up, 0 down); PMID 35539717, 17084841, 19576893, 33573387, 30378503, 30802366, 31024321, 32372426 and 5 more
- SP7: ExTRI2 (2 up, 1 down); PMID 17623776, 16960140, 19463978
- TNFRSF6B: ExTRI2 (3 up, 0 down); PMID 27218286
- GPC6: SIGNOR (2 up, 0 down); PMID 21871017
- PKN1: ExTRI2 (2 up, 0 down); PMID 22893700
- MYC: ExTRI2, NTNU Curated (13 up, 1 down); PMID 20516082, 22722879, 30817743, 16874304, 26501422, 33124657, 29214501, 30378503 and 3 more
- PTEN: ExTRI2 (3 up, 0 down); PMID 21148296
- SLC4A2: ExTRI2; PMID 30459624
- NFAT5: ExTRI2; PMID 15117818, 11046013
- TRPC6: ExTRI2; PMID 32779844
- DDIT4 (DNA damage inducible transcript 4): ExTRI2; PMID 22696685
- CALCR (calcitonin receptor): ExTRI2 (4 up, 0 down); PMID 23169443, 37730858, 31222845, 17949830, 29518052
- ANGPTL4: ExTRI2; PMID 32686149
- THBS1: ExTRI2; PMID 24485453
- EZH2: ExTRI2; PMID 34943970
- RUNX2: ExTRI2 (2 up, 0 down); PMID 23014991, 25802132, 29124284, 21584488
- TNFSF11: ExTRI2 (13 up, 0 down); PMID 29053621, 25187507, 28724396, 16680826, 28245593, 21514407, 23183242, 18288635 and 1 more
- NOD1: ExTRI2; PMID 23382681
- IL4: ExTRI2, SIGNOR, CytReg, NTNU Curated (26 up, 1 down); PMID 8668213, 11781715, 19915002, 9133600, 10623828, 21398617, 21989417, 15048722 and 19 more
- POU5F1: ExTRI2 (2 up, 0 down); PMID 29214501, 27449921
- TXLNA: ExTRI2; PMID 32840323
- FN1 (fibronectin 1): ExTRI2, GEREDB (6 up, 0 down); PMID 17719012, 37799381, 22759963
- RCAN1: ExTRI2, GEREDB (10 up, 0 down); PMID 17693409, 15448146, 14738882, 34746448, 17264507, 28292468
- SMPD1: ExTRI2; PMID 21256823
- CIITA: ExTRI2; PMID 20466061
- CD3G: ExTRI2, TRRUST (2 up, 1 down); PMID 15879122, 16219537, 12374807
- IL2: ExTRI2, TRRUST, TFactS, SIGNOR, CytReg, GEREDB, NTNU Curated, DoRothEA_A (37 up, 3 down); PMID 12560487, 20100814, 10022916, 8660843, 17179947, 15005855, 8631809, 16498406 and 25 more
- NFATC3: ExTRI2; PMID 21514407
- NCF1 (neutrophil cytosolic factor 1): ExTRI2; PMID 37002575
- TNFSF14: CytReg; PMID 12215452
- EDN1: ExTRI2, NTNU Curated; PMID 11435416, 20647310
- MAPK8: GEREDB; PMID 19661463
- MAP2K1: GEREDB; PMID 19661463
- SOX9: ExTRI2 (6 up, 0 down); PMID 28979686, 32467610, 25623042, 31591237
- SLC7A11: ExTRI2 (3 up, 0 down); PMID 37148740
- ALPI: ExTRI2; PMID 21148296
- CD274: ExTRI2; PMID 30209121
- APOBEC3G: ExTRI2 (3 up, 0 down); PMID 21078663, 28509877
- IGKV4-1: ExTRI2; PMID 16513293, 18288635
- MYH7 (myosin heavy chain 7): ExTRI2, SIGNOR, GEREDB (6 up, 2 down); PMID 17111365, 15247427, 21498542, 36624121
- RAB38: ExTRI2; PMID 22985540
- RTN4: ExTRI2; PMID 22392845
- DCSTAMP: ExTRI2 (16 up, 0 down); PMID 22200633, 35961265, 17885208, 21384111, 17402846, 35920249, 19641137, 25352342 and 8 more
- NOX4: ExTRI2 (4 up, 0 down); PMID 37002575
- IL21: CytReg; PMID 15879595
- BCL2: ExTRI2; PMID 15117818, 28921505
- ADAMTS9: ExTRI2; PMID 19052845
- PLS3: ExTRI2; PMID 25226517
- CCL2: ExTRI2 (2 up, 1 down); PMID 26631626, 34917508, 15722361
- CD40LG: ExTRI2 (7 up, 1 down); PMID 17371988, 16099873, 11722644, 19965642, 9300694, 24630975, 31222845, 35972719

Repressed targets (34):
- MYH4 (myosin heavy chain 4): GEREDB; PMID 15247427
- SP1 (Sp1 transcription factor): TRRUST; PMID 21603612
- TYR (tyrosinase): ExTRI2; PMID 21267404
- SNAI1 (snail family transcriptional repressor 1): ExTRI2 (1 up, 3 down); PMID 34597678, 21597012, 23811942
- CDKN1A (cyclin dependent kinase inhibitor 1A): ExTRI2; PMID 26477312
- IL3 (interleukin 3): ExTRI2, CytReg; PMID 16498406, 9300694
- IRF8 (interferon regulatory factor 8): ExTRI2; PMID 20133620
- TAGLN (transgelin): ExTRI2; PMID 28260322
- COL2A1 (collagen type II alpha 1 chain): ExTRI2; PMID 36790146
- MIR125A (microRNA 125a): ExTRI2; PMID 24360988
- USP43 (ubiquitin specific peptidase 43): ExTRI2; PMID 36137995
- MAFB (MAF bZIP transcription factor B): ExTRI2; PMID 27189179
- TNFSF10 (TNF superfamily member 10): ExTRI2, CytReg, NTNU Curated (8 up, 2 down); PMID 21603612
- GATA2 (GATA binding protein 2): ExTRI2; PMID 30736420
- BAX (BCL2 associated X, apoptosis regulator): ExTRI2 (1 up, 1 down); PMID 23340267, 36588811
- TNFRSF11B (TNF receptor superfamily member 11b): ExTRI2 (0 up, 2 down); PMID 18846253, 23183242
- MYOD1 (myogenic differentiation 1): ExTRI2; PMID 25242327
- ESR1 (estrogen receptor 1): ExTRI2 (0 up, 2 down); PMID 17389747, 21584488
- PKM (pyruvate kinase M1/2): ExTRI2 (2 up, 1 down); PMID 30817743
- B3GAT3 (beta-1,3-glucuronyltransferase 3): ExTRI2, GEREDB (0 up, 2 down); PMID 19147493
- FOSL2 (FOS like 2, AP-1 transcription factor subunit): ExTRI2 (0 up, 2 down); PMID 16831953, 17392048
- PRDM1 (PR/SET domain 1): ExTRI2 (2 up, 2 down); PMID 29416540, 30266822, 20133620, 33132123
- FOXO1 (forkhead box O1): ExTRI2; PMID 21148296
- CDK4 (cyclin dependent kinase 4): ExTRI2 (0 up, 2 down); PMID 18243104, 27639060
- CDH1 (cadherin 1): ExTRI2, NTNU Curated (0 up, 5 down); PMID 23811942, 36588811
- IL12B (interleukin 12B): TFactS, CytReg (0 up, 3 down); PMID 20100814, 12876285
- STAT6 (signal transducer and activator of transcription 6): ExTRI2; PMID 30736420
- WNT5B (Wnt family member 5B): ExTRI2; PMID 34906330
- SNAI2 (snail family transcriptional repressor 2): ExTRI2; PMID 21597012
- CX3CR1 (C-X3-C motif chemokine receptor 1): ExTRI2, TFactS (1 up, 1 down); PMID 37300531, 15347678
- CREBBP (CREB binding lysine acetyltransferase): ExTRI2 (0 up, 2 down); PMID 19874196
- SELPLG (selectin P ligand): GEREDB; PMID 11994444
- CCR2 (C-C motif chemokine receptor 2): ExTRI2 (1 up, 1 down); PMID 26631626
- ICAM1 (intercellular adhesion molecule 1): ExTRI2, HTRI, TRRUST, DoRothEA_A (6 up, 1 down); PMID 19351910, 26527057

Targets with no sign in the literature, given a positive sign by the database's default rules (59):
- FCER2 (Fc epsilon receptor II): ExTRI2; PMID 32014271, 28112734
- BATF (basic leucine zipper ATF-like transcription factor): ExTRI2; PMID 32749698
- CCL3 (C-C motif chemokine ligand 3): ExTRI2; PMID 19059606
- CD38 (CD38 molecule): ExTRI2; PMID 32014271
- GSN (gelsolin): ExTRI2; PMID 29124284
- PROX1 (prospero homeobox 1): ExTRI2; PMID 26214525
- EFNB2 (ephrin B2): ExTRI2; PMID 32587656, 16890539
- RAG1 (recombination activating 1): ExTRI2; PMID 16982894
- BUB1 (BUB1 mitotic checkpoint serine/threonine kinase): ExTRI2; PMID 19450280
- ZAP70 (zeta chain of T cell receptor associated protein kinase 70): ExTRI2; PMID 32014271
- PIM1 (Pim-1 proto-oncogene, serine/threonine kinase): ExTRI2; PMID 11823475
- CCR7 (C-C motif chemokine receptor 7): ExTRI2; PMID 28921505
- DMD (dystrophin): ExTRI2; PMID 15456738
- PRLR (prolactin receptor): ExTRI2; PMID 24732379
- HDAC1 (histone deacetylase 1): ExTRI2; PMID 31400279
- MCU (mitochondrial calcium uniporter): ExTRI2; PMID 35241114
- HAVCR2 (hepatitis A virus cellular receptor 2): ExTRI2; PMID 35918330
- GLB1 (galactosidase beta 1): ExTRI2; PMID 7629796
- NFATC1 (nuclear factor of activated T cells 1): TFactS; PMID 20100814
- CALB1 (calbindin 1): ExTRI2; PMID 30150605
- CDH5 (cadherin 5): ExTRI2; PMID 34917508
- DEGS1 (delta 4-desaturase, sphingolipid 1): ExTRI2; PMID 23672204, 34363434
- PRKAR1A (protein kinase cAMP-dependent type I regulatory subunit alpha): ExTRI2; PMID 17430895
- RAG2 (recombination activating 2): ExTRI2; PMID 17922653, 16982894
- MYH14 (myosin heavy chain 14): ExTRI2; PMID 28050266
- TRAF6 (TNF receptor associated factor 6): ExTRI2; PMID 31222845
- CCR1 (C-C motif chemokine receptor 1): ExTRI2; PMID 16355273, 19059606
- ACKR3 (atypical chemokine receptor 3): ExTRI2; PMID 25157100
- IL7R (interleukin 7 receptor): ExTRI2; PMID 19450280
- FOLH1 (folate hydrolase 1): TFactS; PMID 20100814
- IL2RA (interleukin 2 receptor subunit alpha): ExTRI2; PMID 9763616
- CLDN14 (claudin 14): ExTRI2; PMID 24335970
- AQP4 (aquaporin 4): ExTRI2; PMID 36328098
- NKX2-3 (NK2 homeobox 3): IntAct; PMID 21803625
- SKP2 (S-phase kinase associated protein 2): ExTRI2, GEREDB; PMID 19596792
- PCNA (proliferating cell nuclear antigen): ExTRI2; PMID 24694735
- MB (myoglobin): ExTRI2; PMID 28369518
- EGFR (epidermal growth factor receptor): ExTRI2; PMID 24694735
- ILK (integrin linked kinase): ExTRI2; PMID 30701284
- PPARGC1A (PPARG coactivator 1 alpha): GEREDB; PMID 20359506
- BACE1 (beta-secretase 1): ExTRI2; PMID 18081741
- SPP1 (secreted phosphoprotein 1): ExTRI2; PMID 23624921
- IL11 (interleukin 11): ExTRI2; PMID 34917508
- RND1 (Rho family GTPase 1): ExTRI2; PMID 25157100
- CXCR3 (C-X-C motif chemokine receptor 3): ExTRI2; PMID 29946322
- KLF1 (KLF transcription factor 1): ExTRI2; PMID 29515759
- ITGAV (integrin subunit alpha V): ExTRI2; PMID 25694609
- TGFB2 (transforming growth factor beta 2): ExTRI2; PMID 36766846
- WNT6 (Wnt family member 6): ExTRI2; PMID 29038896
- CD22 (CD22 molecule): ExTRI2; PMID 21464221
- TREM2 (triggering receptor expressed on myeloid cells 2): ExTRI2; PMID 16046394
- MUC5AC (mucin 5AC, oligomeric mucus/gel-forming): ExTRI2; PMID 24964096
- VCAM1 (vascular cell adhesion molecule 1): ExTRI2; PMID 16627481
- GUCY1A1 (guanylate cyclase 1 soluble subunit alpha 1): ExTRI2; PMID 19592461
- PTPRC (protein tyrosine phosphatase receptor type C): ExTRI2; PMID 32014271
- FZD9 (frizzled class receptor 9): ExTRI2; PMID 29038896
- ID3 (inhibitor of DNA binding 3): ExTRI2; PMID 17922653
- NOS3 (nitric oxide synthase 3): ExTRI2; PMID 12490546
- TXK (TXK tyrosine kinase): ExTRI2; PMID 32983140
